Drug: Cinolazepam (INN)
KEGG drug D07328
Also called: Gerodorm (TN)

Properties:
Formula: C18H13ClFN3O2
Exact mass: 357.0680
Mol weight: 357.76

Efficacy:
Sedative-hypnotic

Pathways of the targets:
Neuroactive ligand-receptor interaction (hsa04080)
GABAergic synapse (hsa04727)

Class:
Neuropsychiatric agent
DG01835  Benzodiazepine sedative-hypnotics

Classification:
Anatomical Therapeutic Chemical (ATC) classification > N NERVOUS SYSTEM > N05 PSYCHOLEPTICS > N05C HYPNOTICS AND SEDATIVES > N05CD Benzodiazepine derivatives > N05CD13 Cinolazepam
Drug groups > Neuropsychiatric agent > DG01835  Benzodiazepine sedative-hypnotics
Target-based classification of drugs > Ion channels > Ligand-gated ion channels > GABA (ionotropic) > GABR

Comment:
Benzodiazepine derivative
ATC code: N05CD13

Cross-references:
CAS: 75696-02-5
PubChem: 51091665
LigandBox: D07328
NIKKAJI: J69.302B
